Organism: Saccharomyces cerevisiae
Source: iPTMnet
Note: the organism is that of the substrates

Substrates (phosphorylation sites) (23):
- MAF1 (RNA polymerase III-inhibiting protein MAF1): S159 (PhosphoGRID); S160 (PhosphoGRID); S161 (PhosphoGRID); S162 (PhosphoGRID); S388 (PhosphoGRID); PMID 21383183
- HHF1 (histone H4): S2 (PhosphoGRID); PMID 15823538, 16135807
- SEC63 (protein-transporting protein SEC63): T652 (PhosphoGRID); T654 (PhosphoGRID); PMID 15671059
- CDC33 (translation initiation factor eIF4E): S15 (PhosphoGRID); S2 (PhosphoGRID); PMID 15665377, 17287358, 17330950, 17563356, 18407956, 19779198, 19795423, 19823750, 20702584, 21126336, 21177495, 7592868
- NRG1 (transcriptional regulator NRG1): S163 (PhosphoGRID); T161 (PhosphoGRID); PMID 16607517, 18407956, 19684113, 19779198, 20702584, 21177495, 21126336
- CDC34 (SCF E2 ubiquitin-protein ligase catalytic subunit CDC34): S207 (PhosphoGRID); S216 (PhosphoGRID); S282 (PhosphoGRID); PMID 16952051, 17461777, 19779198, 21126336, 21177495
- FPR3 (peptidylprolyl isomerase FPR3): Y184 (PhosphoGRID); PMID 15358193, 7559654, 9148902
- CDC28 (cyclin-dependent serine/threonine-protein kinase CDC28): S46 (PhosphoGRID); PMID 10998356, 11827161
- NAP1 (histone chaperone NAP1): S159 (PhosphoGRID); S177 (PhosphoGRID); S397 (PhosphoGRID); PMID 18086883, 17330950, 17563356, 18407956, 19684113, 19779198, 19795423, 19823750, 20489023, 21126336, 21177495
- OPI1 (transcriptional regulator OPI1): S239 (PhosphoGRID); S38 (PhosphoGRID); PMID 16407309
- FIP1 (cleavage polyadenylation factor subunit FIP1): S73 (PhosphoGRID); S77 (PhosphoGRID); PMID 16496213
- SGT1 (co-chaperone SGT1): S361 (PhosphoGRID); PMID 19398558
- RPN4 (stress-regulated transcription factor RPN4): S214 (PhosphoGRID); S220 (PhosphoGRID); PMID 17532487
- BUR6 (negative cofactor 2 transcription regulator complex subunit BUR6): T64 (PhosphoGRID); PMID 12502746
- RIO1 (protein kinase RIO1): S402 (PhosphoGRID); S403 (PhosphoGRID); S409 (PhosphoGRID); S416 (PhosphoGRID); S417 (PhosphoGRID); S419 (PhosphoGRID); PMID 17725716
- PUF6 (Puf6p): S31 (PhosphoGRID); S34 (PhosphoGRID); S35 (PhosphoGRID); PMID 17287358, 19795423, 19823750, 21126336, 17330950, 18407956, 19684113, 19779198, 20702584
- NCB2 (negative cofactor 2 transcription regulator complex subunit NCB2): S112 (PhosphoGRID); PMID 12502746, 18407956
- CDC37 (Hsp90 co-chaperone CDC37): S14 (PhosphoGRID); S17 (PhosphoGRID); PMID 12435747, 15659792, 17220467, 17287358, 17330950, 17563356, 18407956, 19399909, 19795423, 9779198, 19779198, 20702584
- SUI2 (translation initiation factor eIF2 subunit alpha): S292 (PhosphoGRID); S294 (PhosphoGRID); S301 (PhosphoGRID); PMID 11875433, 19684113, 19779198, 19795423, 19823750, 20702584, 7742363, 8035796
- PTC2 (type 2C protein phosphatase PTC2): T376 (PhosphoGRID); PMID 17325030, 19779198
- GAL83 (Gal83p): S87 (PhosphoGRID); S93 (PhosphoGRID); T90 (PhosphoGRID); PMID 19897735
- ABF1 (DNA-binding protein ABF1): S720 (PhosphoGRID); PMID 17330950, 18407956, 19779198, 19795423, 19823750, 20702584, 21126336, 7608180
- SIC1 (cyclin-dependent protein serine/threonine kinase inhibiting protein SIC1): S201 (PhosphoGRID); PMID 14756785, 16168390, 16777072, 17330950, 19795423, 20489023, 20702584

Enzyme: CKB2
